Kinetic measurements of one enzymatic reaction
SARS coronavirus: SARS coronavirus main proteinase (EC 3.4.22.69), 1a (P0C6U8), rep (P0C6X7). Source: Binding interaction of quercetin-3-beta-galactoside and its synthetic derivatives with SARS-CoV 3CL(pro): structure-activity relationship studies reveal salient pharmacophore features (PMID 17046271).
  - forward direction

Reaction: Quercetin 3-O-beta-D-galactoside + 3CLpro <-> Enzyme-inhibitor complex (SABIO-RK)